Pathway figure: Up- and downregulated transcripts of genes in Gammaproteobacteria, Pelagibacteraceae and Prochlorococcus encoding proteins of different functions in experiment M1
Paper: Availability of vitamin B12 and its lower ligand intermediate α-ribazole impact prokaryotic and protist communities in oceanic systems. Gerrit Wienhausen, et al. ISME J. 2022 Aug;16(8):2002-2014. PMC9296465, F6

Caption: Gammaproteobacteria (mainly SAR86 clade of Oceanospirillales), transporters of B12 and ammonium and cellular motility; Pelagibacteraceae, transporters of ammonium and amino acids, glutamate synthase, propanoate and methionine metabolism; Prochlorococcus, ATP synthase, photosystem I and II, cytochrome b, Magnesium chelatase, Calvin Benson cycle, pentose phosphate pathway, sulfate/nitrate permease, nitrate reduction. Genes associated to respective cellular functions were pooled and are shown in Supplementary Data . Dotted arrows indicate putative compounds released and exchanged among the three groups of organisms. Circles show no difference in the gene regulation between treatment and control, whereas arrows illustrate up- or downregulation (T-test, p < 0.25). Significant differences between treatment vs. control are highlighted by * (T-test, p < 0.05) and (T-test, p < 0.01). Red compares vitamin B12 treatment vs. control and pink compares α-ribazole vs. control.
